butylphen
Rodentia, Comparative Toxicogenomics Database, MeSH C006862

Effects on cell and tissue processes:
- butylphen results in increased positive regulation of intracellular estrogen receptor signaling pathway, in Uterus (PMID 30192161)
